Acetyl-CoA biosynthesis in Mesoplasma florum (strain ATCC 33453 / NBRC 100688 / NCTC 11704 / L1) (Acholeplasma florum)

Class: Metabolic intermediate biosynthesis

Sub-pathway: acetyl-CoA from acetate
Step 1 of 2: Acetate kinase, gene ackA (Mfl044), UniProt Q6F273, EC 2.7.2.1
  acetate + ATP = acetyl phosphate + ADP [RHEA:11352]
  Cofactors: Mg(2+), Mn(2+)
  Location: Cytoplasm
  Function: Catalyzes the formation of acetyl phosphate from acetate and ATP. Can also catalyze the reverse reaction.
  Evidence for the pathway: by sequence model
